Category: Malignant Hodgkin lymphoma cells called Hodgkin
Organism: Homo sapiens
Source: UniProt tissue, tissue

Members (2):
- CD302, LY75